Equation: 5-formyluracil + 2-oxoglutarate + O2 = uracil 5-carboxylate + succinate + CO2 + H(+)
Participants:
- 5-formyluracil: CHEBI:80961; formula C5H4N2O3, charge 0
- 2-oxoglutarate [2-oxoglutarate(2−)]: CHEBI:16810; formula C5H4O5, charge -2; SMILES O=C([O-])CCC(=O)C(=O)[O-]
- O2 [dioxygen]: CHEBI:15379; formula O2, charge 0; SMILES O=O
- uracil 5-carboxylate [uracil-5-carboxylate]: CHEBI:58159; formula C5H3N2O4, charge -1; SMILES O=C([O-])c1c[nH]c(=O)[nH]c1=O
- succinate [succinate(2−)]: CHEBI:30031; formula C4H4O4, charge -2; SMILES O=C([O-])CCC(=O)[O-]
- CO2 [carbon dioxide]: CHEBI:16526; formula CO2, charge 0; SMILES O=C=O
- H(+) [hydron]: CHEBI:15378; formula H, charge 1; SMILES [H+]
Status: approved, chemically balanced.

Literature: PMID:15794921, PMID:11946494, PMID:4274083, PMID:6684117, PMID:8268181

Enzyme classification: EC 1.14.11.6, thymine dioxygenase
Cross-references: KEGG R08611
Comment: RHEA:86947 part of RHEA:87019
Rhea entry RHEA:86947.
